An enzyme

The enzyme described above: Transferred to 1.17.98.1
EC 1.17.99.5
Class: Oxidoreductases > Acting on CH or CH2 groups > With unknown physiological acceptors

[Comment]
* Transferred entry: bile-acid 7alpha-dehydroxylase. Now classified as EC 1.17.98.1, bile-acid 7alpha-dehydroxylase.

[History]
* EC 1.17.99.5 created 2005 as EC 1.17.1.6, transferred 2006 to EC 1.17.99.5, deleted 2014
